Abcb4 (MGI:MGI:97569)
GO-CAM causal activity model. Organism: Mus musculus.

Other statements:
- Abcb4 (located in intercellular canaliculus) [PMID 12068294]
- Abcb4 (located in membrane) [PMID 11279518]